RHO4 (SGD:S000001763)
GO-CAM causal activity model. Organism: Saccharomyces cerevisiae S288C.

Annotated activities:
- RHO4 has GTPase activity [direct assay: PMID 10526184]
- RHO4 acts in regulation of formin-nucleated actin cable assembly [physical interaction: PMID 9184220]
- RHO4 acts in maintenance of cell polarity [genetic interaction: PMID 1448099]
- RHO4 acts in positive regulation of formin-nucleated actin cable assembly [genetic interaction: PMID 12810699]
Other statements:
- RHO4 (located in cell periphery) [high throughput direct assay: PMID 26928762]
- RHO4 (located in cellular bud neck) [direct assay: PMID 18417612]
- RHO4 (located in endoplasmic reticulum) [high throughput direct assay: PMID 26928762]
- RHO4 (located in incipient cellular bud site) [direct assay: PMID 18417612]
- RHO4 (located in plasma membrane) [direct assay: PMID 18417612]